EC 4.6.1.18: pancreatic ribonuclease (BRENDA) (part 3 of 9)
KM in Bos taurus: 1-7 mM for cyclic 2',3'-CMP (allosteric model) [Blackburn 1982]; 0.46 mM for cyclic 2',3'-CMP [Weickmann 1981]; 2.4-3.5 mM for 2',3'-cyclic UMP (pancreas) [Beintema 1973]; 0.79 mM for UpA [Neumann 1994]; 0.46-0.71 mM for poly(C) (wild type and mutant enzyme) [Fujii 2000]; 0.41 mM for cytidine-2',3'-cyclic monophosphate (F46A mutant, pH 5.5, 25ºC) [Kadonosono 2003]; 0.42 mM for cytidine-2',3'-cyclic monophosphate (F46L mutant, pH 5.5, 25ºC) [Kadonosono 2003]; 0.51 mM for cytidine-2',3'-cyclic monophosphate (wild type enzyme, pH 5.5, 25ºC) [Kadonosono 2003]; 0.64 mM for cytidine-2',3'-cyclic monophosphate (F46V mutant, pH 5.5, 25ºC) [Kadonosono 2003]; for cytidine-2',3'-cyclic monophosphate (type I and II isoenzymes, almost identical values to those of commercial enzyme, pH 5.5, 25°C) [Chatani 2000]; for CpA (type I and II isoenzymes, almost identical values to those of commercial enzyme, pH 5.5, 25°C) [Chatani 2000]; 0.45 mM for cytidine-2',3'-cyclic monophosphate (pH 5.5, 25ºC, comercial enzyme) [Chatani 2000]; 0.46 mM for cytidine-2',3'-cyclic monophosphate (pH 5.5, 25ºC, type I enzyme) [Chatani 2000]; 0.5 mM for cytidinyl-3',5'-adenosine (pH 5.5, 25ºC, comercial enzyme) [Chatani 2000]; 0.52 mM for cytidinyl-3',5'-adenosine (pH 5.5, 25ºC, type I enzyme) [Chatani 2000]; 0.58 mM for cytidine-2',3'-cyclic monophosphate (pH 5.5, 25ºC, N34A mutant) [Chatani 2000]; 0.62 mM for cytidine-2',3'-cyclic monophosphate (wild type enzyme, pH 5.5, 25°C) [Chatani 2001a, Tanimizu 2002]; 0.67 mM for cytidinyl-3',5'-adenosine (wild type enzyme, pH 5.5, 25°C) [Chatani 2001a, Tanimizu 2002]; 1.7 mM for cytidine-2',3'-cyclic monophosphate (F120L mutant, pH 5.5, 25°C) [Chatani 2001a]; 3.5 mM for cytidinyl-3',5'-adenosine (F120L mutant, pH 5.5, 25°C) [Chatani 2001a]; 4 mM for cytidine-2',3'-cyclic monophosphate (F120W mutant, pH 5.5, 25°C) [Chatani 2001a]; 7.3 mM for cytidinyl-3',5'-adenosine (F120W mutant, pH 5.5, 25°C) [Chatani 2001a]; 7.9 mM for cytidine-2',3'-cyclic monophosphate (F120A mutant, pH 5.5, 25°C) [Chatani 2001a]; 13 mM for cytidinyl-3',5'-adenosine (F120A mutant, pH 5.5, 25°C) [Chatani 2001a]; 13 mM for cytidine-2',3'-cyclic monophosphate (F120G mutant, pH 5.5, 25°C) [Chatani 2001a]; 22 mM for cytidinyl-3',5'-adenosine (F120G mutant, pH 5.5, 25°C) [Chatani 2001a]; 0.31 mM for cytidine-2',3'-cyclic monophosphate (D121K mutant, pH 5.5, 25°C) [Fujii 2002]; 0.46 mM for cytidine-2',3'-cyclic monophosphate (wild type enzyme, pH 5.5, 25°C) [Fujii 2002]; 0.52 mM for cytidine-2',3'-cyclic monophosphate (D121A mutant, pH 5.5, 25°C) [Fujii 2002]
KM in Bos taurus: 0.58 mM for cytidine-2',3'-cyclic monophosphate (Ala(121-124) mutant, pH 5.5, 25°C) [Fujii 2002]; 0.59 mM for cytidine-2',3'-cyclic monophosphate (D121E mutant, pH 5.5, 25°C) [Fujii 2002]; 0.64 mM for cytidine-2',3'-cyclic monophosphate (des-(123-124) mutant, pH 5.5, 25°C) [Fujii 2002]; 0.66 mM for cytidine-2',3'-cyclic monophosphate (des-124 mutant, pH 5.5, 25°C) [Fujii 2002]; 2 mM for cytidine-2',3'-cyclic monophosphate (des-(121-124) mutant, pH 5.5, 25°C) [Fujii 2002]; 3.1 mM for cytidine-2',3'-cyclic monophosphate (des-(122-124) mutant, pH 5.5, 25°C) [Fujii 2002]; 0.38 mM for cytidinyl-3',5'-adenosine (H119D mutant, pH 5.5, 25°C) [Tanimizu 2002]; 0.55 mM for cytidine-2',3'-cyclic monophosphate (H12E mutant, pH 5.5, 25°C) [Tanimizu 2002]; 0.71 mM for cytidinyl-3',5'-adenosine (H12D mutant, pH 5.5, 25°C) [Tanimizu 2002]; 0.74 mM for cytidinyl-3',5'-adenosine (H12E mutant, pH 5.5, 25°C) [Tanimizu 2002]; 3.9 mM for cytidine-2',3'-cyclic monophosphate (H12D mutant, pH 5.5, 25°C) [Tanimizu 2002]; 4 mM for cytidine-2',3'-cyclic monophosphate (H119D mutant, pH 5.5, 25°C) [Tanimizu 2002]; 0.0023 mM for cyclic 2',3'-cytidine monophosphate (wild-type, pH 5.5, 25°C) [Moussaoui 2007]; 0.0026 mM for cyclic 2',3'-cytidine monophosphate (mutant K7H/R10H, pH 5.5, 25°C) [Moussaoui 2007]; 0.015 mM for pentacytidylic acid (mutant K7H/R10H/H12K/H119Q, pH 7.0) [Moussaoui 2007]; 0.028 mM for pentacytidylic acid (mutant K7H/R10H, pH 7.0) [Moussaoui 2007]; 0.038 mM for pentacytidylic acid (wild-type, pH7.0) [Moussaoui 2007]; second-order rate constants for disulfide bond formation in the oxidative folding of RNase A with DHSox as an oxidant at 25°C, overview [Arai 2010]
kcat in Bos taurus: 35.7 s-1 for RNA (pH 7.0, 37°C) [Li 2007]; 3.5 s-1 for cyclic 2',3'-cytidine monophosphate (mutant K7H/R10H, pH 5.5, 25°C) [Moussaoui 2007]; 12 s-1 for cyclic 2',3'-cytidine monophosphate (wild-type, pH 5.5, 25°C) [Moussaoui 2007]; 27 s-1 for pentacytidylic acid (mutant K7H/R10H/H12K/H119Q, pH 7.0) [Moussaoui 2007]; 54 s-1 for pentacytidylic acid (mutant K7H/R10H, pH 7.0) [Moussaoui 2007]; 323 s-1 for pentacytidylic acid (wild-type, pH 7.0) [Moussaoui 2007]
kcat/KM in Bos taurus: 12 mM-1 s-1 for 6-carboxyfluorescein-dArUdAdA-6-carboxytetramethylrhodamine (mutant enzyme M30C/N44C) [Pecher 2009]; 1044 mM-1 s-1 for 6-carboxyfluorescein-dArUdAdA-6-carboxytetramethylrhodamine (mutant enzyme I107C/A122C) [Pecher 2009]; 1566 mM-1 s-1 for 6-carboxyfluorescein-dArUdAdA-6-carboxytetramethylrhodamine (mutant enzyme H105C/V124C) [Pecher 2009]; 3132 mM-1 s-1 for 6-carboxyfluorescein-dArUdAdA-6-carboxytetramethylrhodamine (mutant enzyme A4C/V118C) [Pecher 2009]; 3480 mM-1 s-1 for 6-carboxyfluorescein-dArUdAdA-6-carboxytetramethylrhodamine (mutant enzyme V43C/R85C) [Pecher 2009]; 4002 mM-1 s-1 for 6-carboxyfluorescein-dArUdAdA-6-carboxytetramethylrhodamine (mutant enzyme R10C/R33C) [Pecher 2009]; 17400 mM-1 s-1 for 6-carboxyfluorescein-dArUdAdA-6-carboxytetramethylrhodamine (wild-type enzyme) [Pecher 2009]
Specific activity in Bos taurus: 1100 µmol/min/mg (brain, poly(C)) [Weickmann 1981]; 2400 µmol/min/mg (brain, RNA) [Weickmann 1981]; 11300 µmol/min/mg (pancreas, RNA) [Weickmann 1981]; 22600 µmol/min/mg (pancreas, poly(C)) [Weickmann 1981]; type I isoform, 100% specific activity relative to commercial RNase A. Type II isoform, 53% specific activity relative to commercial enzyme [Chatani 2000]; isoenzyme D-I shows values of 88 U/mg, 382 U/mg and 6.2 U/mg with yeast RNA, poly(U) and poly(A)poly(U) as substrates, respectively. D-II isoenzyme shows values of 85 U/mg, 387 U/mg and 2.5 U/mg with yeast RNA, poly(U) and poly(A)poly(U) as substrates, respectively [Sorrentino 2000]; for assay conditions ribonuclease A solution prepared by dissolving 8 mg ribonuclease A in 4 ml 0.1 M NaHCO3 at pH 9.5 following by pre-cooling to 3°C [Wang 2006a]; 1.14 µmol/min/mg (substrate poly(A)poly(U), dimethyl suberimidate-treated, monomeric RNase A, pH 7.0, 25°C) [Pouckova 2007]; 1.55 µmol/min/mg (substrate poly(A)poly(U), native, monomeric RNase A, pH 7.0, 25°C) [Pouckova 2007]; 2.22 µmol/min/mg (substrate poly(A)poly(U), cross-linked RNase A dimer, pH 7.0, 25°C) [Pouckova 2007]; 12.15 µmol/min/mg (substrate poly(A)poly(U), domain-swapped RNase A C-dimer pH 7.0, 25°C) [Pouckova 2007]; 12.67 µmol/min/mg (substrate yeast RNA, cross-linked RNase A dimer, pH 7.0, 25°C) [Pouckova 2007]; 13.33 µmol/min/mg (substrate yeast RNA, cross-linked RNase A dimer, treated with dimethyl suberimidate, pH 7.0, 25°C) [Pouckova 2007]; 25.21 µmol/min/mg (substrate poly(A)poly(U), cross-linked RNase A dimer, treated with dimethyl suberimidate, pH 7.0, 25°C) [Pouckova 2007]; 49.33 µmol/min/mg (substrate yeast RNA, dimethyl suberimidate-treated, monomeric RNase A, pH 7.0, 25°C) [Pouckova 2007]; 53.46 µmol/min/mg (substrate yeast RNA, domain-swapped RNase A C-dimer pH 7.0, 25°C) [Pouckova 2007]; 84.55 µmol/min/mg (substrate yeast RNA, native, monomeric RNase A, pH 7.0, 25°C) [Pouckova 2007]; 3 µmol/min/mg (enzyme monomer after lyophilization) [Anissimova 2006]; 6.08 µmol/min/mg (enzyme dimer form I) [Anissimova 2006]; 11.67 µmol/min/mg (enzyme dimer form I) [Anissimova 2006]; enzymatic activities of the various RNase A monomeric and zero-length or domain-swapped oligomeric species on single-stranded yeast or double-stranded poly(A)-poly(U) RNA, overview. The dimers show higher activity compared to the monomners [Vottariello 2010]
Function in Bos taurus: physiological function (His12 acts mainly as a general base in the catalytic process of RNase A) [Yagi 2009]; malfunction (mechanistic model for the denaturation of bovine pancreatic ribonuclease A in urea, a direct interaction between urea and protonated histidine as the initial step for protein inactivation followed by hydrogen bond formation with polar residues, and the breaking of hydrophobic collapse as the final steps for protein denaturation) [Almarza 2009]; analysis of the disulfide bond formation phase in detail in the oxidative folding, as the first of two folding phases, of RNase A, overview. Comparision of folding intermediates of reduced RNase A obtained at 25°C and different pH values from pH 4.0, pH 7.0, to pH 10.0, shuffling and transformation of different intermediate types, overview. The preconformational folding phase coupled with disulfide bond formation can be divided into two distinct subphases, a kinetic (or stochastic) disulfide bond formation phase and a thermodynamic disulfide bond reshuffling phase. The transition from kinetically formed to thermodynamically stabilized disulfide bond intermediates are induced by hydrophobic nucleation as well as generation of the native interactions [Arai 2010]; analysis of synthesis and maturation, folding, quality control, and secretion, of pancreatic RNase in the endoplasmic reticulum of live cells, overview. In contrast to the slow in vitro refolding, the protein folds almost instantly after translation and translocation into the endoplasmatic reticulum lumen. Despite high stability of the native protein, only about half of the RNase reaches a secretion competent, monomeric form and is rapidly transported from the rough endoplasmic reticulum via the Golgi complex to the extracellular space [Geiger 2011]; domain swapping, the process in which a structural unit is exchanged between monomers to create a dimer containing two versions of the monomeric fold, is believed to be an important mechanism for oligomerization and the formation of amyloid fibrils. In RNase residue P114 acts as a conformational gatekeeper, regulating interconversion between monomer and domain-swapped dimer forms, with cis and trans conformation, isomerization at P114 may facilitate population of a partially unfolded intermediate or alternative structure competent for domain swapping, overview [Miller 2010]; pancreatic ribonuclease A shows domain swapping, a type of oligomerization in which monomeric proteins exchange a structural element, resulting in oligomers whose subunits recapitulate the native, monomeric fold, under extreme conditions, such as lyophilization from acetic acid. The major domain swaps dimer form of RNase A exchanges a beta-strand at its C-terminus to form a C-terminal domain-swapped dimer, mechanism, overview. Domain swapping occurs via a local high-energy fluctuation at the C-terminus [Miller 2011]
Function in Bos taurus: very subtle structural, chemical, and potentially motional variations contribute to ligand discrimination in the enzyme [Doucet 2010]; evolution (the enzyme belongs to the pancreatic-type secretory ribonuclease superfamily) [Fiorini 2014]; evolution (the enzyme belongs to the pancreatic-type secretory ribonuclease superfamily as a unique natively dimeric member) [Fiorini 2014]; physiological function (the enzyme has almost no anti-tumoral property in pancreatic adenocarcinoma cell lines and in nontumorigenic cells as normal control, and is largely ineffective as anti-proliferative and pro-apoptotic agent) [Fiorini 2014]; physiological function (the enzyme has good anti-tumoral property in pancreatic adenocarcinoma cell lines and in nontumorigenic cells as normal control, it stimulates a strong anti-proliferative and pro-apoptotic effect in cancer cells. The enzyme triggers Beclin1-mediated autophagic cancer cell death, providing evidence that high proliferation rate of cancer cells may render them more susceptible to autophagy by treatment with the enzyme) [Fiorini 2014]; the enzyme performs 3D domain swapping, a process by which two or more protein molecules exchange part of their structure to form intertwined dimers or higher oligomers [Merlino 2012]; evolution (the enzyme belongs to the vertebrate pancreatic-like RNase A superfamily, sequence comparisons and phylogenetic analysis, overview) [Gagne 2013]; RNA subsites and reaction mechanism catalyzed by RNase A, molecular interactions between the RNA substrate and residues of the catalytic groove. The following residues are known to interact with each subsite: Lys66 (P0), Thr45 and Asp83 (B1), Gln11, His12, Lys41, His119, and Asp121 (P1), Asn71 and Glu111 (B2), and Lys7 and Arg10 (P2). Structure-function relationship, overview. Potential role for catalytic base His119 in ligand discrimination and/or stabilization in addition to its critical role in catalysis, molecular dynamic simulations show that His119 adopts both rotameric positions in solution, most likely experiencing conformational exchange over the course of a catalytic reaction. Functional importance of long-range conformational rearrangements in RNase A [Gagne 2013]
Localisation in Bos taurus: extracellular (the enzyme is secreted) [Geiger 2011]; analysis of synthesis and maturation, folding, quality control, and secretion, of pancreatic RNase in the endoplasmic reticulum of live cells, overview. In contrast to the slow in vitro refolding, the protein folds almost instantly after translation and translocation into the endoplasmatic reticulum lumen. Despite high stability of the native protein, only about half of the RNase reaches a secretion competent, monomeric form and is rapidly transported from the rough endoplasmic reticulum via the Golgi complex to the extracellular space, the rest remains in the endoplasmic reticulum mainly in the form of dimers and is slowly degraded [Geiger 2011]; microsome (membrane) [Vermeire 2015]
Source tissue in Bos taurus: pancreas [Richards 1971, Blackburn 1982, Anfinsen 1961, Matheson 1979, Leone 1977, Weickmann 1981, Beintema 1973, Pittz 1971, Gerlsma 1976, Bond 1990, Hofsteenge 1991, Neumann 1994, Boix 1996, Balakrishnan 1997, Iwaoka 1998, Liu 1998, Korn 2000, Fujii 2000, Berisio 2002, Kadonosono 2003, Chatani 2000, Sorrentino 2000, Shin 2002, Chatani 2001a, Fujii 2002]; pancreas [Klink 2000, Chatani 2001b, Tanimizu 2002, Safarian 2000, Chatani 2002, Libonati 2004, Gotte 2006, Bucci 2005, Mehta 2004, Larson 2007, Tan 2007a, Merkley 2008, Pouckova 2007, Font 2006a, Font 2006b, Noronha 2007, Choi 2008, Cozza 2008, Hsu 2006, Volynskaya 2006, Li 2007, Leich 2006, Anissimova 2006, Sardar 2006, Tan 2007b]; pancreas [Schnell 2006, Zhang 2006, Younus 2006, Ghosh 2007, Pradeep 2007, Wang 2006b, Gautschi 2008, Yagi 2009, Lee 2009, Arai 2010, Vottariello 2010, Debnath 2010, Geiger 2011, Miller 2010, Doucet 2010, Fiorini 2014, Tomita 2012, Vermeire 2015]; seminal plasma [Blackburn 1982, Leone 1977, Liu 1998]; spleen [Anfinsen 1961]; serum [Corbishley 1984]; placenta [Wang 2006a]; semen [Merlino 2009a, Fiorini 2014]; commercial preparation [Larson 2010, Debnath 2009a, Debnath 2009b, Pecher 2009, Holloway 2009, Lopez-Alonso 2010, Day 2009, Samanta 2009, Shahhoseini 2009, Dechene 2009, Ghosh 2009, Arai 2010, Vottariello 2010, Debnath 2010, Miller 2010, Doucet 2010, Amiri 2012]
Post-translational modification in Bos taurus: glycoprotein [Richards 1971, Blackburn 1982, Moore 1973, Beintema 1973]; glycoprotein (serum ribonucleases differ in glycosylation, extent varies from day to day in an individual) [Corbishley 1984]; glycoprotein (type II isoenzyme, O-linked glycoform) [Chatani 2000]; native enzyme contains four intra-molecular disulfide bonds. Protein disulfide isomerase catalyzes the conversion of the kinetically trapped enzyme intermediates, des-[26-84] and des-[58-110], by re-shuffling them into the on-pathway intermediate, des-[40-95], and the formation of the native protein [Shin 2002]; glycoprotein (unfolding molecular dynamics simulations of glycosylated and unglycosylated enzyme. Attachment of monomeric N-acetylglucosyamine to residue N34 results in a change of denaturing process. The glycosylated enzyme remains more stable due to preserved non-local interactions) [Choi 2008]; glycoprotein (presence of N-glycans, one sequon for N-linked glycosylation) [Geiger 2011]

References:
[Richards 1971] Richards, F.M.; Wyckoff, H.W. Bovine pancreatc ribonuclease (1971), The Enzymes, 3rd Ed. (Boyer, P. D. , ed. ), 4, 647-806.
[Blackburn 1982] Blackburn, P.; Moore, S. Pancreatic ribonuclease (1982), The Enzymes, 3rd Ed. (Boyer, P. D. , ed. ), 15, 317-433.
[Anfinsen 1961] Anfinsen, C.B.; White, F.H. The ribonucleases: occurence, structure and properties (1961), The Enzymes, 2nd Ed. (Boyer, P. D. ; Lardy, H. ; Myrbäck, K. , eds. ), 5, 95-122.
[Corbishley 1984] Corbishley, T.P.; Johnson, P.J.; Williams, R. Serum ribonuclease (1984), Methods Enzym. Anal. , 3rd Ed. (Bergmeyer, H. U. , ed. ), 4, 134-143.
[Matheson 1979] Matheson, R.R.; Scheraga, H.A. Steps in the pathway of the thermal unfolding of ribonuclease A. A nonspecific photochemical surface-labeling study (1979), Biochemistry, 18, 2437-2445.
[Leone 1977] Leone, E.; D'Alessio, G.; Biochem. Soc. Trans. 5, 466-470 (1977) Structure and properties of seminal ribonuclease
[Weickmann 1981] Weickmann, J.L.; Elson, M.; Glitz, D.G. Purification and characterization of human pancreatic ribonuclease (1981), Biochemistry, 20, 1272-1278.
[Moore 1973] Moore, S.; Stein, W.H. Chemical structures of pancreatic ribonuclease and deoxyribonuclease (1973), Science, 180, 458-464.
[Beintema 1973] Beintema, J.J.; Campagne, R.N.; Gruber, M. Rat pancreatic ribonuclease. I. Isolation and properties (1973), Biochim. Biophys. Acta, 310, 148-160.
[Pittz 1971] Pittz, E.P.; Bello, J. Studies on bovine pancreatic ribonuclease A and model compounds in aqueous 2-methyl-2,4-pentanediol. I. Amino acid solubility, thermal reversibility of ribonuclease A, and preferential hydration of ribonuclease A crystals (1971), Arch. Biochem. Biophys., 146, 513-524.
[Gerlsma 1976] Gerlsma, S.Y.; Stuur, E.R. The effects from combining urea and an alcohol on the heat-induced reversible denaturation of ribonuclease (1976), Int. J. Pept. Protein Res., 8, 3-12.
[Bond 1990] Bond, M.D.; Vallee, B.L.; Biochemistry 29, 3341-3349 (1990) Replacement of residues 8-22 of angiogenin with 7-21 of RNase A selectively affects protein synthesis inhibition and angiogenesis
[Hofsteenge 1991] Hofsteenge, J.; Servis, C.; Stone, S.R. Studies on the interaction of ribonuclease inhibitor with pancreatic ribonuclease involving differential labeling of cysteinyl residues (1991), J. Biol. Chem., 266, 24198-24204.
[Neumann 1994] Neumann, U.; Hofsteenge, J. Interaction of semisynthetic variants of RNase A with ribonuclease inhibitor (1994), Protein Sci., 3, 248-256.
[Boix 1996] Boix, E.; Wu, Y.; Vasandani, V.M.; Saxena, S.K.; Ardelt, W.; Ladner, J.; Youle, R.J. Role of the N terminus in RNase A homologues: differences in catalytic activity, ribonuclease inhibitor interaction and cytotoxicity (1996), J. Mol. Biol., 257, 992-1007.
[Balakrishnan 1997] Balakrishnan, R.; Ramasubbu, N.; Varughese, K.I.; Parthasarathy, R. Crystal structures of the copper and nickel complexes of RNase A: metal-induced interprotein interactions and identification of a novel copper binding motif (1997), Proc. Natl. Acad. Sci. USA, 94, 9620-9625.
[Iwaoka 1998] Iwaoka, M.; Juminaga, D.; Scheraga, H.A. Regeneration of three-disulfide mutants of bovine pancreatic ribonuclease A missing the 65-72 disulfide bond: characterization of a minor folding pathway of ribonuclease A and kinetic roles of Cys65 and Cys72 (1998), Biochemistry, 37, 4490-4501.
[Liu 1998] Liu, Y.; Hart, P.J.; Schlunegger, M.P.; Eisenberg, D. The crystal structure of a 3D domain-swapped dimer of RNase A at a 2.1-A resolution (1998), Proc. Natl. Acad. Sci. USA, 95, 3437-3442.
[Korn 2000] Korn, K.; Foerster, H.H.; Hahn, U. Phage display of RNase A and an improved method for purification of phages displaying RNases (2000), Biol. Chem., 381, 179-181.
[Fujii 2000] Fujii, T.; Doi, Y.; Ueno, H.; Hayashi, R. Effect of mutagenic replacement of the carboxyl terminal amino acid, val124, on the properties and regeneration of bovine pancreatic ribonuclease A (2000), J. Biochem., 127, 877-881.
[Berisio 2002] Berisio, R.; Sica, F.; Lamzin, V.S.; Wilson, K.S.; Zagari, A.; Mazzarella, L. Atomic resolution structures of ribonuclease A at six pH values (2002), Acta Crystallogr. Sect. D, D58, 441-450.
[Kadonosono 2003] Kadonosono, T.; Chatani, E.; Hayashi, R.; Moriyama, H.; Ueki, T. Minimization of cavity size ensures protein stability and folding: structures of Phe46-replaced bovine pancreatic RNase A (2003), Biochemistry, 42, 10651-10658.
[Chatani 2000] Chatani, E.; Tanimizu, N.; Ueno, H.; Hayashi, R. Expression of soluble bovine pancreatic ribonuclease A in Pichia pastoris and its purification and characterization (2000), Biosci. Biotechnol. Biochem., 64, 2437-2444.
[Sorrentino 2000] Sorrentino, S.; Barone, R.; Bucci, E.; Gotte, G.; Russo, N.; Libonati, M.; D'Alessio, G.; FEBS Lett. 466, 35-39 (2000) The two dimeric forms of RNase A
[Shin 2002] Shin, H.C.; Song, M.C.; Scheraga, H.A. Effect of protein disulfide isomerase on the rate-determining steps of the folding of bovine pancreatic ribonuclease A (2002), FEBS Lett., 521, 77-80.
[Chatani 2001a] Chatani, E.; Tanimizu, N.; Ueno, H.; Hayashi, R. Structural and functional changes in bovine pancreatic ribonuclease A by the replacement of Phe120 with other hydrophobic residues (2001), J. Biochem., 129, 917-922.
[Fujii 2002] Fujii, T.; Ueno, H.; Hayashi, R. Significance of the four carboxyl terminal amino acid residues of bovine pancreatic ribonuclease A for structural folding (2002), J. Biochem., 131, 193-200.
[Klink 2000] Klink, T.A.; Raines, R.T. Conformational stability is a determinant of ribonuclease A cytotoxicity (2000), J. Biol. Chem., 275, 17463-17467.
[Chatani 2001b] Chatani, E.; Hayashi, R. Functional and structural roles of constituent amino acid residues of bovine pancreatic ribonuclease A (2001), J. Biosci. Bioeng., 92, 98-107.
[Tanimizu 2002] Tanimizu, N.; Ueno, H.; Hayashi, R. Replacement of His12 or His119 of bovine pancreatic ribonuclease A with acidic amino acid residues for the modification of activity and stability (2002), J. Biosci. Bioeng., 94, 39-44.
[Safarian 2000] Safarian, S.; Moosavi-Movahedi, A.A. Binding patterns and kinetics of RNase A interaction with RNA (2000), J. Protein Chem., 19, 335-344.
[Chatani 2002] Chatani, E.; Hayashi, R.; Moriyama, H.; Ueki, T. Conformational strictness required for maximum activity and stability of bovine pancreatic ribonuclease A as revealed by crystallographic study of three Phe120 mutants at 1.4 A resolution (2002), Protein Sci., 11, 72-81.
[Libonati 2004] Libonati, M.; Gotte, G. Oligomerization of bovine ribonuclease A: structural and functional features of its multimers (2004), Biochem. J., 380, 311-327.
[Gotte 2006] Gotte, G.; Laurents, D.V.; Libonati, M. Three-dimensional domain-swapped oligomers of ribonuclease A: identification of a fifth tetramer, pentamers and hexamers, and detection of trace heptameric, octameric and nonameric species (2006), Biochim. Biophys. Acta, 1764, 44-54.
[Bucci 2005] Bucci, E.; Vitagliano, L.; Barone, R.; Sorrentino, S.; D'Alessio, G.; Graziano, G. On the thermal stability of the two dimeric forms of ribonuclease A (2005), Biophys. Chem., 116, 89-95.
[Mehta 2004] Mehta, R.; Kundu, A.; Kishore, N. 4-Chlorobutanol induces unusual reversible and irreversible thermal unfolding of ribonuclease A: thermodynamic, kinetic, and conformational characterization (2004), Int. J. Biol. Macromol., 34, 13-20.
[Larson 2007] Larson, S.B.; Day, J.S.; Cudney, R.; McPherson, A. A new crystal form of bovine pancreatic RNase A in complex with 2-deoxyguanosine-5-monophosphate (2007), Acta Crystallogr. Sect. F, F63, 728-733.
[Tan 2007a] Tan, C.J.; Tong, Y.W. Preparation of superparamagnetic ribonuclease A surface-imprinted submicrometer particles for protein recognition in aqueous media (2007), Anal. Chem., 79, 299-306.
[Merkley 2008] Merkley, E.D.; Bernard, B.; Daggett, V. Conformational changes below the Tm: molecular dynamics studies of the thermal pretransition of ribonuclease A (2008), Biochemistry, 47, 880-892.
[Wang 2006a] Wang, S.; Li, H. Radical scavenging activity of ribonuclease inhibitor from cow placenta (2006), Biochemistry (Moscow), 71, 520-524.
[Pouckova 2007] Pouckova, P.; Morbio, M.; Vottariello, F.; Laurents, D.V.; Matousek, J.; Soucek, J.; Gotte, G.; Donadelli, M.; Costanzo, C.; Libonati, M. Cytotoxicity of polyspermine-ribonuclease A and polyspermine-dimeric ribonuclease A (2007), Bioconjug. Chem., 18, 1946-1955.
[Font 2006a] Font, J.; Benito, A.; Torrent, J.; Lange, R.; Ribo, M.; Vilanova, M. Pressure- and temperature-induced unfolding studies: thermodynamics of core hydrophobicity and packing of ribonuclease A (2006), Biol. Chem., 387, 285-296.
[Font 2006b] Font, J.; Torrent, J.; Ribo, M.; Laurents, D.V.; Balny, C.; Vilanova, M.; Lange, R. Pressure-jump-induced kinetics reveals a hydration dependent folding/unfolding mechanism of ribonuclease A (2006), Biophys. J., 91, 2264-2274.
[Noronha 2007] Noronha, M.; Lima, J.C.; Paci, E.; Santos, H.; Macanita, A.L. Tracking local conformational changes of ribonuclease A using picosecond time-resolved fluorescence of the six tyrosine residues (2007), Biophys. J., 92, 4401-4414.
[Choi 2008] Choi, Y.; Lee, J.H.; Hwang, S.; Kim, J.K.; Jeong, K.; Jung, S. Retardation of the unfolding process by single N-glycosylation of ribonuclease A based on molecular dynamics simulations (2008), Biopolymers, 89, 114-123.
[Cozza 2008] Cozza, G.; Moro, S.; Gotte, G. Elucidation of the ribonuclease A aggregation process mediated by 3D domain swapping: a computational approach reveals possible new multimeric structures (2008), Biopolymers, 89, 26-39.
[Hsu 2006] Hsu, C.Y.; Lin, H.Y.; Thomas, J.L.; Wu, B.T.; Chou, T.C. Incorporation of styrene enhances recognition of ribonuclease A by molecularly imprinted polymers (2006), Biosens. Bioelectron., 22, 355-363.
[Volynskaya 2006] Volynskaya, A.V.; Kasumov, E.A.; Goldanskii, V.I. An evidence for the equilibrium unfolding intermediates of ribonuclease A by tritium labeling method (2006), Int. J. Biol. Macromol., 39, 256-264.
[Li 2007] Li, H.; Wang, S. Kinetics of inhibition of ribonuclease A by Pholiota Nameko polysaccharide (2007), Int. J. Biol. Macromol., 40, 134-138.
[Leich 2006] Leich, F.; Koeditz, J.; Ulbrich-Hofman, R.; Arnold, U. Tandemization endows bovine pancreatic ribonuclease with cytotoxic activity (2006), J. Mol. Biol., 358, 1305-1313.
[Anissimova 2006] Anissimova, M.V.; Baek, W.O.; Varlamov, V.P.; Mrabet, N.T.; Vijayalakshmi, M.A. Natural and chemically induced oligomeric ribonucleases: structural study by immobilized metal ion affinity electrophoresis and their functional relationship (2006), J. Mol. Recognit., 19, 287-298.
[Sardar 2006] Sardar, P.S.; Maity, S.S.; Ghosh, S.; Chatterjee, J.; Maiti, T.K.; Dasgupta, S. Characterization of the tryptophan residues of human placental ribonuclease inhibitor and its complex with bovine pancreatic ribonuclease A by steady-state and time-resolved emission spectroscopy (2006), J. Phys. Chem. B, 110, 21349-21356.
[Tan 2007b] Tan, C.J.; Tong, Y.W. The effect of protein structural conformation on nanoparticle molecular imprinting of ribonuclease A using miniemulsion polymerization (2007), Langmuir, 23, 2722-2730.
[Schnell 2006] Schnell, C.; Scharnagl, C.; Friedrich, J. Hole burning spectroscopy of ribonuclease A (2006), Phys. Chem. Chem. Phys., 8, 1315-1320.
[Zhang 2006] Zhang, J.; He, H.W.; Wang, Q.; Yan, Y.B. Sequential events in ribonuclease A thermal unfolding characterized by two-dimensional infrared correlation spectroscopy (2006), Protein Pept. Lett., 13, 33-40.
[Younus 2006] Younus, H.; Ulbrich-Hofmann, R.; Saleemuddin, M. Inhibition of pancreatic ribonuclease A aggregation by antibodies raised against the native enzyme and its N-terminal dodecapeptide (2006), Protein Pept. Lett., 13, 673-677.
[Moussaoui 2007] Moussaoui, M.; Cuchillo, C.M.; Nogues, M.V. A phosphate-binding subsite in bovine pancreatic ribonuclease A can be converted into a very efficient catalytic site (2007), Protein Sci., 16, 99-109.
[Ghosh 2007] Ghosh, K.S.; Maiti, T.K.; Debnath, J.; Dasgupta, S. Inhibition of ribonuclease A by polyphenols present in green tea (2007), Proteins, 69, 566-580.
[Pradeep 2007] Pradeep, L.; Kurinov, I.; Ealick, S.E.; Scheraga, H.A. Implementation of a k/k(0) method to identify long-range structure in transition states during conformational folding/unfolding of proteins (2007), Structure, 15, 1178-1189.
[Wang 2006b] Wang, L.; Wu, Y.; Meersman, F. Clarification of the thermally-induced pretransition of ribonuclease A in solution by principal component analysis and two-dimensional correlation infrared spectroscopy (2006), Vib. Spectrosc., 42, 201-205.
[Gautschi 2008] Gautschi, M.; Beintema, J.J. Selection against glycosylation in ruminant pancreatic ribonucleases by replacements in the ancestral carbohydrate attachment site (2008), Biochem. Genet., 46, 446-450.
[Merlino 2009a] Merlino, A.; Krauss, I.R.; Perillo, M.; Mattia, C.A.; Ercole, C.; Picone, D.; Vergara, A.; Sica, F. Towards an antitumor form of bovine pancreatic ribonuclease: The crystal structure of three non-covalent dimeric mutants (2009), Biopolymers, 91, 1029-1037.
[Yagi 2009] Yagi, D.; Yamada, T.; Kurihara, K.; Ohnishi, Y.; Yamashita, M.; Tamada, T.; Tanaka, I.; Kuroki, R.; Niimura, N. A neutron crystallographic analysis of phosphate-free ribonuclease A at 1.7 A resolution (2009), Acta Crystallogr. Sect. D, 65, 892-899.
[Larson 2010] Larson, S.B.; Day, J.S.; Nguyen, C.; Cudney, R.; McPherson, A. Structure of bovine pancreatic ribonuclease complexed with uridine 5-monophosphate at 1.60 A resolution (2010), Acta Crystallogr. Sect. F, 66, 113-120.
[Almarza 2009] Almarza, J.; Rincon, L.; Bahsas, A.; Brito, F. Molecular mechanism for the denaturation of proteins by urea (2009), Biochemistry, 48, 7608-7613.
[Debnath 2009a] Debnath, J.; Dasgupta, S.; Pathak, T. Nucleoside-amino acid conjugates: An alternative route to the design of ribonuclease A inhibitors (2009), Bioorg. Med. Chem., 17, 4921-4927.
[Debnath 2009b] Debnath, J.; Dasgupta, S.; Pathak, T. Inhibition of ribonuclease A by nucleoside-dibasic acid conjugates (2009), Bioorg. Med. Chem., 17, 6491-6495.
[Pecher 2009] Pecher, P.; Arnold, U. The effect of additional disulfide bonds on the stability and folding of ribonuclease A (2009), Biophys. Chem., 141, 21-28.
[Holloway 2009] Holloway, D.E.; Chavali, G.B.; Leonidas, D.D.; Baker, M.D.; Acharya, K.R. Influence of naturally-occurring 5’-pyrophosphate-linked substituents on the binding of adenylic inhibitors to ribonuclease a: an X-ray crystallographic study (2009), Biopolymers, 91, 995-1008.
[Lee 2009] Lee, D.H.; Kim, S.G.; Kweon, D.H.; Seo, J.H. Folding machineries displayed on a cation-exchanger for the concerted refolding of cysteine- or proline-rich proteins (2009), BMC Biotechnol., 9, 27.
[Lopez-Alonso 2010] Lopez-Alonso, J.P.; Bruix, M.; Font, J.; Ribo, M.; Vilanova, M.; Jimenez, M.A.; Santoro, J.; Gonzalez, C.; Laurents, D.V. NMR spectroscopy reveals that RNase A is chiefly denatured in 40% acetic acid: implications for oligomer formation by 3D domain swapping (2010), J. Am. Chem. Soc., 132, 1621-1630.
[Day 2009] Day, I.J.; Maeda, K.; Paisley, H.J.; Mok, K.H.; Hore, P.J. Refolding of ribonuclease A monitored by real-time photo-CIDNP NMR spectroscopy (2009), J. Biomol. NMR, 44, 77-86.
[Samanta 2009] Samanta, A.; Leonidas, D.D.; Dasgupta, S.; Pathak, T.; Zographos, S.E.; Oikonomakos, N.G. Morpholino, piperidino, and pyrrolidino derivatives of pyrimidine nucleosides as inhibitors of ribonuclease A: synthesis, biochemical, and crystallographic evaluation (2009), J. Med. Chem., 52, 932-942.
[Shahhoseini 2009] Shahhoseini, M.; Rabbani Chadegani, A.; Abdosamadi, S. Evidence for the structural stability of ribonucleoprotein LMG(160) under ribonuclease-A treatment (2009), Mol. Cell. Biochem., 321, 65-72.
[Dechene 2009] Dechene, M.; Wink, G.; Smith, M.; Swartz, P.; Mattos, C. Multiple solvent crystal structures of ribonuclease A: an assessment of the method (2009), Proteins, 76, 861-881.
[Ghosh 2009] Ghosh, U.; Giri, K.; Bhattacharyya, N.P. Interaction of aurintricarboxylic acid (ATA) with four nucleic acid binding proteins DNase I, RNase A, reverse transcriptase and Taq polymerase (2009), Spectrochim. Acta A. Mol. Biomol. Spectrosc., 74, 1145-1151.
[Arai 2010] Arai, K.; Kumakura, F.; Iwaoka, M. Characterization of kinetic and thermodynamic phases in the prefolding process of bovine pancreatic ribonuclease A coupled with fast SS formation and SS reshuffling (2010), Biochemistry, 49, 10535-10542.
[Vottariello 2010] Vottariello, F.; Costanzo, C.; Gotte, G.; Libonati, M. Zero-length dimers of ribonuclease A: further characterization and no evidence of cytotoxicity (2010), Bioconjug. Chem., 21, 635-645.
[Debnath 2010] Debnath, J.; Dasgupta, S.; Pathak, T. Comparative inhibitory activity of 3- and 5-functionalized nucleosides on ribonuclease A (2010), Bioorg. Med. Chem., 18, 8257-8263.
[Geiger 2011] Geiger, R.; Gautschi, M.; Thor, F.; Hayer, A.; Helenius, A. Folding, quality control, and secretion of pancreatic ribonuclease in live cells (2011), J. Biol. Chem., 286, 5813-5822.
[Miller 2010] Miller, K.H.; Karr, J.R.; Marqusee, S. A hinge region cis-proline in ribonuclease A acts as a conformational gatekeeper for C-terminal domain swapping (2010), J. Mol. Biol., 400, 567-578.
[Miller 2011] Miller, K.H.; Marqusee, S. Propensity for C-terminal domain swapping correlates with increased regional flexibility in the C-terminus of RNase A (2011), Protein Sci., 20, 1735-1744.
[Doucet 2010] Doucet, N.; Jayasundera, T.; Simonovic, M.; Loria, J. The crystal structure of ribonuclease a in complex with thymidine-3'-monophosphate provides further insight into ligand binding (2010), Proteins, 78, 2459-2468.
[Fiorini 2014] Fiorini, C.; Gotte, G.; Donnarumma, F.; Picone, D.; Donadelli, M. Bovine seminal ribonuclease triggers Beclin1-mediated autophagic cell death in pancreatic cancer cells (2014), Biochim. Biophys. Acta, 1843, 976-984.
[Merlino 2012] Merlino, A.; Picone, D.; Ercole, C.; Balsamo, A.; Sica, F. Chain termini cross-talk in the swapping process of bovine pancreatic ribonuclease (2012), Biochimie, 94, 1108-1118.
[Tomita 2012] Tomita, S.; Nagasaki, Y.; Shiraki, K. Different mechanisms of action of poly(ethylene glycol) and arginine on thermal inactivation of lysozyme and ribonuclease A (2012), Biotechnol. Bioeng., 109, 2543-2552.
[Gagne 2013] Gagne, D.; Doucet, N. Structural and functional importance of local and global conformational fluctuations in the RNase A superfamily (2013), FEBS J., 280, 5596-5607.
[Amiri 2012] Amiri, R.; Bordbar, A.K.; Laurents, D.V.; Khosropour, A.R.; Mohammadpoor-Baltork, I. Thermal stability and enzymatic activity of RNase A in the presence of cationic gemini surfactants (2012), Int. J. Biol. Macromol., 50, 1151-1157.
[Vermeire 2015] Vermeire, K.; Allan, S.; Provinciael, B.; Hartmann, E.; Kalies, K.U. Ribonuclease-neutralized pancreatic microsomal membranes from livestock for in vitro co-translational protein translocation (2015), Anal. Biochem., 484, 102-104 .